# MMP14
Class: enzyme
Family: M10: Matrix metallopeptidase
Genes: human MMP14; mouse Mmp14; rat Mmp14

Ligands:
- (R)-ND-336 (inhibitor, inhibition; pKi 6.9; human; PMID 30212201)
- CGS-27023A (inhibitor, inhibition; pIC50 7.6; human; PMID 21514700)
- TP0556351 (inhibitor, inhibition; pIC50 5.7; human; PMID 35687819)
- compound 29e [PMID: 23631440] (inhibitor, inhibition; pKi 8.4; human; PMID 23631440)
- ilomastat (inhibitor, inhibition, non-selective; pIC50 9.0; human; PMID 35687819)
- ilomastat (inhibitor, inhibition; pIC50 7.6; human; PMID 14684295)